EC 1.14.13.B14: (E,E)-4,8,12-trimethyltrideca-1,3,7,11-tetraene synthase (BRENDA)
Synonyms: At3g25180, CYP82G1, cytochrome P450 82G1, DMNT homoterpene synthase, DMNT synthase, DMNT/TMTT homoterpene synthase, TMTT homoterpene synthase, TMTT synthase